RHEA:55664: beta-carotene 4-ketolase

Enzyme classification: EC 1.14.99.63, beta-carotene 4-ketolase
Equation: echinenone + 2 AH2 + 2 O2 = canthaxanthin + 2 A + 3 H2O
Left side:
- echinenone: CHEBI:4746; formula C40H54O, charge 0; SMILES CC1=C(/C=C/C(C)=C/C=C/C(C)=C/C=C/C=C(C)/C=C/C=C(C)/C=C/C2=C(C)C(=O)CCC2(C)C)C(C)(C)CCC1
- 2 x AH2 [hydrogen donor]: CHEBI:17499; formula H2R, charge 0; SMILES [H]*[H]
- 2 x O2 [dioxygen]: CHEBI:15379; formula O2, charge 0; SMILES O=O
Right side:
- canthaxanthin: CHEBI:3362; formula C40H52O2, charge 0; SMILES CC1=C(/C=C/C(C)=C/C=C/C(C)=C/C=C/C=C(C)/C=C/C=C(C)/C=C/C2=C(C)C(=O)CCC2(C)C)C(C)(C)CCC1=O
- 2 x A [hydrogen acceptor]: CHEBI:13193; formula R, charge 0; SMILES *
- 3 x H2O [water]: CHEBI:15377; formula H2O, charge 0; SMILES O
Reaction SMILES (left to right): CC1=C(/C=C/C(C)=C/C=C/C(C)=C/C=C/C=C(C)/C=C/C=C(C)/C=C/C2=C(C)C(=O)CCC2(C)C)C(C)(C)CCC1.[H]*[H].[H]*[H].O=O.O=O>>CC1=C(/C=C/C(C)=C/C=C/C(C)=C/C=C/C=C(C)/C=C/C=C(C)/C=C/C2=C(C)C(=O)CCC2(C)C)C(C)(C)CCC1=O.*.*.[H]O[H].[H]O[H].[H]O[H]
Status: approved, chemically balanced.
Cross-references: MetaCyc RXN-8185; KEGG R07563
Comment: Multi-step reaction: RHEA:26164 and RHEA:45268 and RHEA:48268.

Enzymes curated in Swiss-Prot (6 proteins, 5 organisms):
- Chlamydomonas reinhardtii (Chlamydomonas smithii): BKT, Zeaxanthin 4-ketolase (Q4VKB4; physiological direction left-to-right; experimental; PMID:21398427, PMID:22526507)
- Haematococcus lacustris (Green alga) (Haematococcus pluvialis): Beta-carotene ketolase (Q39982); BKT3, Beta-carotene 4-ketolase 3 (Q6J3N5; physiological direction left-to-right; experimental; PMID:16242201, PMID:21398427, PMID:22526507)
- Protosiphon botryoides (Green alga): BKT, Beta-carotene 4-ketolase (G3F5K2; physiological direction left-to-right; experimental; PMID:22526507)
- Paracoccus sp. (strain N81106 / MBIC 01143) (Agrobacterium aurantiacum): crtW, Beta-carotene ketolase (P54972)
- Paracoccus sp. (strain PC1) (Alcaligenes sp. (strain PC1)): Beta-carotene ketolase (Q44261)

Literature: PMID:16416328, PMID:16625353, PMID:7750556, PMID:15269553, PMID:25612872, PMID:8764486
